protein-ribulosamine 3-kinase
EC 2.7.1.172
Class: Transferases > Transferring phosphorus-containing groups > Phosphotransferases with an alcohol group as acceptor
Systematic name: ATP:[protein]-N6-D-ribulosyl-L-lysine 3-phosphotransferase
Also called: Fn3KRP; FN3K-related protein; FN3K-RP; ketosamine 3-kinase 2; fructosamine-3-kinase-related protein; ribulosamine/erythrulosamine 3-kinase; ribulosamine 3-kinase

Reaction
  ATP + [protein]-N6-D-ribulosyl-L-lysine = ADP + [protein]-N6-(3-O-phospho-D-ribulosyl)-L-lysine

Substrates
  ATP; [protein]-N6-D-ribulosyl-L-lysine

Products
  ADP; [protein]-N6-(3-O-phospho-D-ribulosyl)-L-lysine

Comment
  This enzyme plays a role in freeing proteins from ribulosamines or psicosamines, which might arise from the reaction of amines with glucose and/or glycolytic intermediates. This role is shared by EC 2.7.1.171 (protein-fructosamine 3-kinase), which has, in addition, the unique capacity to phosphorylate fructosamines [1]. The plant enzyme also phosphorylates [protein]-N6-D-erythrulosyl-L-lysine [2]. No activity with [protein]-N6-D-fructosyl-L-lysine [1,2].

Orthologs
  protein-ribulosamine 3-kinase (FN3KRP, K15523): human FN3KRP; Arabidopsis AT3G61080

History
  EC 2.7.1.172 created 2011

References
  Collard F et al. A mammalian protein homologous to fructosamine-3-kinase is a ketosamine-3-kinase acting on psicosamines and ribulosamines but not on fructosamines. Diabetes 52:2888-95 (2003) PMID:14633848
  Fortpied J et al. Plant ribulosamine/erythrulosamine 3-kinase, a putative protein-repair enzyme. Biochem J 388:795-802 (2005) PMID:15705060
  Payne LS et al. Mapping of the ATP-binding domain of human fructosamine 3-kinase-related protein  by affinity labelling with 5'-[p-(fluorosulfonyl)benzoyl]adenosine. Biochem J 416:281-8 (2008) PMID:18637789
